NFKBIB (nuclear factor of kappa light polypeptide gene enhancer in B-cells inhibitor, beta)
Signalling relations curated in SPIKE. Organism: Homo sapiens.

Member of: NF-kappaB inhibitor [cytosol] (family); IkB (family)
Upstream: NKIRAS2 activates (+) NFKBIB by physical interaction [Dieguez-Gonzalez 2009, PMID 18434448]
Upstream: IKBKB inhibits (-) NFKBIB by phosphorylation [Woronicz 1997, PMID 9346485]
Upstream: CHUK inhibits (-) NFKBIB by phosphorylation [DiDonato 1997, PMID 9252186]
Upstream: ABL2 activates (+) NFKBIB by phosphorylation [ 0, PMID 16286457] [Colicelli 2010, PMID 20841568]
Interacts with: RASAL2 (Y2H) [PMID 14743216, 17145710]; NFKBIA (Y2H) [PMID 14743216, 17145710]; SKP1 (Y2H) [PMID 14743216, 17145710]; SLPI (Y2H) [PMID 14743216, 17145710]; SFPQ (Y2H) [PMID 14743216, 17145710]; HSPA1L (Y2H) [PMID 17145710]; POLR1C (Y2H) [PMID 14743216, 17145710]; HSPA9 (Y2H) [PMID 14743216, 17145710]; POLR1D (Y2H) [PMID 14743216, 17145710]; SNAP91 [PMID 14743216]; BTRC (IP) [PMID 10514424, 16189514]; HSPA1A (Y2H) [PMID 17145710]; POLR1B (Y2H) [PMID 14743216, 17145710]; POLR1A (Y2H) [PMID 14743216, 17145710]; NUCLEOLIN (Y2H) [PMID 17145710]; PRC1 [PMID 14743216]; NKIRAS2 [PMID 10657303]; NKIRAS1 [PMID 10657303]; IQGAP1 (Y2H) [PMID 14743216, 17145710]; CCDC28A (Y2H) [PMID 14743216, 17145710]; HNRNPM [PMID 14743216]; BAG2 (Y2H) [PMID 17145710]; POLR1E (Y2H) [PMID 14743216, 17145710]; TIMM50 [PMID 14743216]; NFKBIB [PMID 14743216]
Interacts with: NFKBIB [PMID 14743216]; IKBKG (Y2H) [PMID 14743216, 17145710]; IARS1 (Y2H) [PMID 17145710]; POLR1G (Y2H) [PMID 14743216, 17145710]; PDCD2 (Y2H) [PMID 14743216, 17145710]; TUBA3C (Y2H) [PMID 14743216, 17145710]; ACTG1 [PMID 14743216]; TUBB [PMID 14743216]; TBP (Y2H) [PMID 14743216, 17145710]; EPRS1 (Y2H) [PMID 17145710]; VCP (Y2H) [PMID 17145710]; MCC (Y2H) [PMID 14743216, 17145710]; POLR2H (Y2H) [PMID 14743216, 17145710]; POLR2L (Y2H) [PMID 14743216, 17145710]; BRINP1 [PMID 14743216]; POLR1H (Y2H) [PMID 17145710]; CHUK (Y2H) [PMID 14743216, 17145710]; HNRNPU (Y2H) [PMID 14743216, 17145710]; HSP90AB1 [PMID 14743216]; FBXW11 (Y2H) [PMID 14743216, 17145710]; GLUL [PMID 14743216]; HSP90AA1 (Y2H) [PMID 14743216, 17145710]; NFKB1 (Y2H) [PMID 14743216, 17145710]; KPNA2 (Y2H) [PMID 14743216, 17145710]; IQGAP2 (Y2H) [PMID 14743216, 17145710]
Interacts with: HSPA5 (Y2H) [PMID 14743216, 17145710]; LRPPRC (Y2H) [PMID 14743216, 17145710]; HSPA8 (Y2H) [PMID 14743216, 17145710]; CLTC (Y2H) [PMID 14743216, 17145710]; IKBKB (Y2H) [PMID 14743216, 17145710]; LYZ (Y2H) [PMID 14743216, 17145710]; MTIF2 (Y2H) [PMID 14743216, 17145710]; CCAR2 (Y2H) [PMID 17145710]; SRPRB (Y2H) [PMID 17145710]; DSP (Y2H) [PMID 17145710]; RELA (IP) [PMID 8816457, 9135156, 10498867, 14743216, 16189514]; REL (Y2H) [PMID 14743216, 17145710]; EXOC4 (Y2H) [PMID 14743216, 17145710]; RPL7 (Y2H) [PMID 17145710]; RPL35A (Y2H) [PMID 17145710]; RXRA (IP) [PMID 16189514]; RPS27A [PMID 14743216]; S100A8 (Y2H) [PMID 14743216, 17145710]; CUL1 (Y2H) [PMID 14743216, 17145710]; TUBA1A [PMID 14743216]; NFKB2 (Y2H) [PMID 14743216, 17145710]; MYO9A (Y2H) [PMID 17145710]; PRIM1 [PMID 14743216]; KIF18A (Y2H) [PMID 17145710]; ACTB (Y2H) [PMID 17145710]